Pathway: glycolysis
Organism: Drosophila subobscura (Fruit fly)

Class: Carbohydrate degradation

Sub-pathway: pyruvate from D-glyceraldehyde 3-phosphate
Step 1 of 5: Glyceraldehyde-3-phosphate dehydrogenase 2, gene Gapdh2, UniProt O44105, EC 1.2.1.12
  D-glyceraldehyde 3-phosphate + phosphate + NAD(+) = (2R)-3-phospho-glyceroyl phosphate + NADH + H(+) [RHEA:10300]
  Location: Cytoplasm
